Organism: Homo sapiens

Regulation collected from pathway and interaction resources:
- Small molecules without a cited paper, each acts on [this gene product]: 10184653, 11511120, 118607832, 121269225, 123631, 176870, 208908, 24821094, 3081361, 51039094, 68165256, 71226662, 71496458, 9915743 [CancerDrugsDB]
- Binding partners, no direction known: EXOSC10 [HPRD, SPIKE; PMID 15231747]; EXOSC4 [HPRD, SPIKE; PMID 15231747, 16189514]; EXOSC7 [HPRD, SPIKE; PMID 15231747, 16189514]; FLOT2 [HPRD, SPIKE; PMID 14667819, 16189514]; UPF1 [HPRD, SPIKE; PMID 15231747]; XRN2 [HPRD, SPIKE; PMID 15231747, 16189514]

Intercellular roles and location: intracellular

Target: DXO
Identifier: O77932
Protein name: Decapping and exoribonuclease protein